A KEGG ortholog group

Pathways:
* FoxO signaling pathway (map04068)
* p53 signaling pathway (map04115)

This ortholog is cyclin G2.
KEGG ortholog K10146
Symbol: CCNG2

Genes in model organisms:
* Homo sapiens (human): CCNG2
* Mus musculus (house mouse): Ccng2
* Rattus norvegicus (rat): Ccng2
* Danio rerio (zebrafish): ccng2

References:
* Chen X. Cyclin G: a regulator of the p53-Mdm2 network. Dev Cell 2:518-9 (2002) PMID:12015958
